EC 2.1.1.182: 16S rRNA (adenine(1518)-N(6)/adenine(1519)-N(6))-dimethyltransferase (part 1 of 2)

Reaction catalysed:
- adenosine(1518)/adenosine(1519) in 16S rRNA + 4 S-adenosyl-L-methionine = N(6)-dimethyladenosine(1518)/N(6)-dimethyladenosine(1519) in 16S rRNA + 4 S-adenosyl-L-homocysteine + 4 H(+)
Comments:
- KsgA introduces the most highly conserved ribosomal RNA modification, the dimethylation of adenine(1518) and adenine(1519) in 16S rRNA.
- Strains lacking the methylase are resistant to kasugamycin.
- Formerly EC 2.1.1.48.
Class: Transferases (EC 2.-.-.-) > Transferring one-carbon groups (EC 2.1.-.-) > Methyltransferases (EC 2.1.1.-)
Rhea reactions: adenosine(1518)/adenosine(1519) in 16S rRNA + 4 S-adenosyl-L-methionine = N(6)-dimethyladenosine(1518)/N(6)-dimethyladenosine(1519) in 16S rRNA + 4 S-adenosyl-L-homocysteine + 4 H(+) (RHEA:19609)

Swiss-Prot proteins (624 in 624 organisms):
- Acaryochloris marina (strain MBIC 11017): rsmA (B0CC89)
- Acidithiobacillus ferrooxidans (strain ATCC 23270 / DSM 14882 / CIP 104768 / NCIMB 8455) (Ferrobacillus ferrooxidans (strain ATCC 23270)): rsmA (B7J3R3)
- Acidithiobacillus ferrooxidans (strain ATCC 53993 / BNL-5-31) (Leptospirillum ferrooxidans (ATCC 53993)): rsmA (B5EL84)
- Acidobacterium capsulatum (strain ATCC 51196 / DSM 11244 / BCRC 80197 / JCM 7670 / NBRC 15755 / NCIMB 13165 / 161): rsmA (C1F127)
- Acidothermus cellulolyticus (strain ATCC 43068 / DSM 8971 / 11B): rsmA (A0LR93)
- Acidovorax ebreus (strain TPSY) (Diaphorobacter sp. (strain TPSY)): rsmA (B9MIF6)
- Acidovorax sp. (strain JS42): rsmA (A1WD86)
- Acinetobacter baylyi (strain ATCC 33305 / BD413 / ADP1): rsmA (Q6F8A0)
- Actinobacillus pleuropneumoniae serotype 3 (strain JL03): rsmA (B0BTQ4)
- Actinobacillus pleuropneumoniae serotype 5b (strain L20): rsmA (A3MZB7)
- Actinobacillus pleuropneumoniae serotype 7 (strain AP76): rsmA (B3H0R3)
- Aeromonas hydrophila subsp. hydrophila (strain ATCC 7966 / DSM 30187 / BCRC 13018 / CCUG 14551 / JCM 1027 / KCTC 2358 / NCIMB 9240 / NCTC 8049): rsmA (A0KGT8)
- Afipia carboxidovorans (strain ATCC 49405 / DSM 1227 / KCTC 32145 / OM5) (Oligotropha carboxidovorans): rsmA (B6JGM4)
- Agrobacterium fabrum (strain C58 / ATCC 33970) (Agrobacterium tumefaciens (strain C58)): rsmA (Q8UGD5)
- Albidiferax ferrireducens (strain ATCC BAA-621 / DSM 15236 / T118) (Rhodoferax ferrireducens): rsmA (Q223E6)
- Alcanivorax borkumensis (strain ATCC 700651 / DSM 11573 / NCIMB 13689 / SK2): rsmA (Q0VMV2)
- Aliarcobacter butzleri (strain RM4018) (Arcobacter butzleri): rsmA (A8EQW4)
- Aliivibrio fischeri (strain ATCC 700601 / ES114) (Vibrio fischeri): rsmA (Q5E865)
- Aliivibrio fischeri (strain MJ11) (Vibrio fischeri): rsmA (B5FGG5)
- Aliivibrio salmonicida (strain LFI1238) (Vibrio salmonicida (strain LFI1238)): rsmA (B6EL48)
- Alkaliphilus metalliredigens (strain QYMF): rsmA (A6TJK9)
- Alkaliphilus oremlandii (strain OhILAs) (Clostridium oremlandii (strain OhILAs)): rsmA (A8MK56)
- Anaeromyxobacter dehalogenans (strain 2CP-C): rsmA (Q2IFT9)
- Anaeromyxobacter dehalogenans (strain ATCC BAA-258 / DSM 21875 / 2CP-1): rsmA (B8J7H0)
- Anaeromyxobacter sp. (strain K): rsmA (B4UDZ6)
- Anaplasma marginale (strain Florida): rsmA (B9KIG4)
- Anaplasma marginale (strain St. Maries): rsmA (Q5PAV9)
- Anaplasma phagocytophilum (strain HZ): rsmA (Q2GK91)
- Anoxybacillus flavithermus (strain DSM 21510 / WK1): rsmA (B7GFH0)
- Aquifex aeolicus (strain VF5): rsmA (O67680)
- Aromatoleum aromaticum (strain DSM 19018 / LMG 30748 / EbN1) (Azoarcus sp. (strain EbN1)): rsmA (Q5P7J1)
- Arthrobacter sp. (strain FB24): rsmA (A0JU87)
- Aster yellows witches'-broom phytoplasma (strain AYWB): rsmA (Q2NIH8)
- Azorhizobium caulinodans (strain ATCC 43989 / DSM 5975 / JCM 20966 / LMG 6465 / NBRC 14845 / NCIMB 13405 / ORS 571): rsmA (A8HVI9)
- Bacillus anthracis: rsmA (Q81W00)
- Bacillus anthracis (strain A0248): rsmA (C3P9I6)
- Bacillus anthracis (strain CDC 684 / NRRL 3495): rsmA (C3LJ13)
- Bacillus cereus (strain 03BB102): rsmA (C1ESX0)
- Bacillus cereus (strain AH187): rsmA (B7HPV2)
- Bacillus cereus (strain AH820): rsmA (B7JK47)
- Bacillus cereus (strain ATCC 10987 / NRS 248): rsmA (Q73FG7)
- Bacillus cereus (strain ATCC 14579 / DSM 31 / CCUG 7414 / JCM 2152 / NBRC 15305 / NCIMB 9373 / NCTC 2599 / NRRL B-3711): rsmA (Q81JA5)
- Bacillus cereus (strain B4264): rsmA (B7HIK9)
- Bacillus cereus (strain G9842): rsmA (B7ISV1)
- Bacillus cereus (strain Q1): rsmA (B9IZC4)
- Bacillus cereus (strain ZK / E33L): rsmA (Q63HJ1)
- Bacillus cytotoxicus (strain DSM 22905 / CIP 110041 / 391-98 / NVH 391-98): rsmA (A7GJV3)
- Bacillus licheniformis (strain ATCC 14580 / DSM 13 / JCM 2505 / CCUG 7422 / NBRC 12200 / NCIMB 9375 / NCTC 10341 / NRRL NRS-1264 / Gibson 46): rsmA (Q65PH9)
- Bacillus mycoides (strain KBAB4) (Bacillus weihenstephanensis): rsmA (A9VN54)
- Bacillus pumilus (strain SAFR-032): rsmA (A8F909)
- Bacillus subtilis (strain 168): rsmA (P37468)
- Bacillus thuringiensis (strain Al Hakam): rsmA (A0R8B4)
- Bacillus thuringiensis subsp. konkukian (strain 97-27): rsmA (Q6HPX5)
- Bacteroides fragilis (strain ATCC 25285 / DSM 2151 / CCUG 4856 / JCM 11019 / LMG 10263 / NCTC 9343 / Onslow / VPI 2553 / EN-2): rsmA (Q5LHC9)
- Bacteroides fragilis (strain YCH46): rsmA (Q64Y97)
- Bacteroides thetaiotaomicron (strain ATCC 29148 / DSM 2079 / JCM 5827 / CCUG 10774 / NCTC 10582 / VPI-5482 / E50): rsmA (Q8A0H8)
- Bartonella bacilliformis (strain ATCC 35685 / KC583 / Herrer 020/F12,63): rsmA (A1US65)
- Bartonella henselae (strain ATCC 49882 / DSM 28221 / CCUG 30454 / Houston 1) (Rochalimaea henselae): rsmA (Q6G438)
- Bartonella quintana (strain Toulouse) (Rochalimaea quintana): rsmA (Q6G052)
- Bartonella tribocorum (strain DSM 28219 / CCUG 45778 / CIP 105476 / IBS 506): rsmA (A9IRW8)
- Baumannia cicadellinicola subsp. Homalodisca coagulata: rsmA (Q1LSS2)
- Bdellovibrio bacteriovorus (strain ATCC 15356 / DSM 50701 / NCIMB 9529 / HD100): rsmA (Q6MQ47)
- Bifidobacterium adolescentis (strain ATCC 15703 / DSM 20083 / NCTC 11814 / E194a): rsmA (A1A3W3)
- Bifidobacterium longum (strain DJO10A): rsmA (B3DP38)
- Bifidobacterium longum (strain NCC 2705): rsmA (Q8G6I3)
- Bifidobacterium longum subsp. infantis (strain ATCC 15697 / DSM 20088 / JCM 1222 / NCTC 11817 / S12): rsmA (B7GPE3)
- Blochmanniella floridana: rsmA (Q7VQK3)
- Blochmanniella pennsylvanica (strain BPEN): rsmA (Q493R7)
- Bordetella avium (strain 197N): rsmA (Q2KXA2)
- Bordetella bronchiseptica (strain ATCC BAA-588 / NCTC 13252 / RB50) (Alcaligenes bronchisepticus): rsmA (Q7WG20)
- Bordetella parapertussis (strain 12822 / ATCC BAA-587 / NCTC 13253): rsmA (Q7W4J6)
- Bordetella pertussis (strain Tohama I / ATCC BAA-589 / NCTC 13251): rsmA (Q7VU11)
- Bordetella petrii (strain ATCC BAA-461 / DSM 12804 / CCUG 43448 / CIP 107267 / Se-1111R): rsmA (A9I5F2)
- Borrelia garinii subsp. bavariensis (strain ATCC BAA-2496 / DSM 23469 / PBi) (Borreliella bavariensis): rsmA (Q660T2)
- Borreliella afzelii (strain PKo) (Borrelia afzelii): rsmA (Q0SMR8)
- Borreliella burgdorferi (strain ATCC 35210 / DSM 4680 / CIP 102532 / B31) (Borrelia burgdorferi): rsmA (O51536)
- Borreliella burgdorferi (strain ZS7) (Borrelia burgdorferi): rsmA (B7J2F3)
- Bradyrhizobium diazoefficiens (strain JCM 10833 / BCRC 13528 / IAM 13628 / NBRC 14792 / USDA 110): rsmA (Q89MU0)
- Bradyrhizobium sp. (strain BTAi1 / ATCC BAA-1182): rsmA (A5EIA8)
- Bradyrhizobium sp. (strain ORS 278): rsmA (A4YT90)
- Brucella abortus (strain 2308): rsmA (Q2YN15)
- Brucella abortus (strain S19): rsmA (B2S4U1)
- Brucella abortus biovar 1 (strain 9-941): rsmA (Q57E58)
- Brucella anthropi (strain ATCC 49188 / DSM 6882 / CCUG 24695 / JCM 21032 / LMG 3331 / NBRC 15819 / NCTC 12168 / Alc 37) (Ochrobactrum anthropi): rsmA (A6X265)
- Brucella canis (strain ATCC 23365 / NCTC 10854 / RM-666): rsmA (A9MA55)
- Brucella melitensis biotype 1 (strain ATCC 23456 / CCUG 17765 / NCTC 10094 / 16M): rsmA (Q8YG94)
- Brucella melitensis biotype 2 (strain ATCC 23457): rsmA (C0RI23)
- Brucella ovis (strain ATCC 25840 / 63/290 / NCTC 10512): rsmA (A5VPL7)
- Brucella suis (strain ATCC 23445 / NCTC 10510): rsmA (B0CL06)
- Brucella suis biovar 1 (strain 1330): rsmA (Q8G1N0)
- Buchnera aphidicola subsp. Acyrthosiphon pisum (strain APS) (Acyrthosiphon pisum symbiotic bacterium): rsmA (P57241)
- Buchnera aphidicola subsp. Baizongia pistaciae (strain Bp): rsmA (P59524)
- Buchnera aphidicola subsp. Schizaphis graminum (strain Sg): rsmA (Q8KA00)
- Burkholderia ambifaria (strain ATCC BAA-244 / DSM 16087 / CCUG 44356 / LMG 19182 / AMMD) (Burkholderia cepacia (strain AMMD)): rsmA (Q0BC07)
- Burkholderia ambifaria (strain MC40-6): rsmA (B1YWD5)
- Burkholderia cenocepacia (strain ATCC BAA-245 / DSM 16553 / LMG 16656 / NCTC 13227 / J2315 / CF5610) (Burkholderia cepacia (strain J2315)): rsmA (B4EBE8)
- Burkholderia cenocepacia (strain HI2424): rsmA (A0KAD1)
- Burkholderia lata (strain ATCC 17760 / DSM 23089 / LMG 22485 / NCIMB 9086 / R18194 / 383): rsmA (Q39D37)
- Burkholderia mallei (strain ATCC 23344): rsmA (Q62MM2)
- Burkholderia mallei (strain NCTC 10229): rsmA (A2S8N7)
- Burkholderia mallei (strain NCTC 10247): rsmA (A3MNW4)
- Burkholderia mallei (strain SAVP1): rsmA (A1V727)
- Burkholderia multivorans (strain ATCC 17616 / 249): rsmA (A9AFE4)
- Burkholderia orbicola (strain AU 1054): rsmA (Q1BTQ8)
- Burkholderia orbicola (strain MC0-3): rsmA (B1JY71)
- Burkholderia pseudomallei (strain 1106a): rsmA (A3NRM0)
- Burkholderia pseudomallei (strain 1710b): rsmA (Q3JVW6)
- Burkholderia pseudomallei (strain 668): rsmA (A3N5X6)
- Burkholderia pseudomallei (strain K96243): rsmA (Q63X76)
- Burkholderia sp: rsmA (Q9RED9)
- Burkholderia thailandensis (strain ATCC 700388 / DSM 13276 / CCUG 48851 / CIP 106301 / E264): rsmA (Q2T114)
- Burkholderia vietnamiensis (strain G4 / LMG 22486) (Burkholderia cepacia (strain R1808)): rsmA (A4JHP7)
- Caldanaerobacter subterraneus subsp. tengcongensis (strain DSM 15242 / JCM 11007 / NBRC 100824 / MB4) (Thermoanaerobacter tengcongensis): rsmA (Q8RDC8)
- Campylobacter concisus (strain 13826): rsmA (A7ZGB4)
- Campylobacter curvus (strain 525.92): rsmA (A7GVW6)
- Campylobacter fetus subsp. fetus (strain 82-40): rsmA (A0RRT6)
- Campylobacter hominis (strain ATCC BAA-381 / DSM 21671 / CCUG 45161 / LMG 19568 / NCTC 13146 / CH001A): rsmA (A7I417)
- Campylobacter jejuni (strain RM1221): rsmA (Q5HS85)
- Campylobacter jejuni subsp. jejuni serotype O:2 (strain ATCC 700819 / NCTC 11168): rsmA (Q9PLW7)
- Carboxydothermus hydrogenoformans (strain ATCC BAA-161 / DSM 6008 / Z-2901): rsmA (Q3A8X5)
- Caulobacter vibrioides (strain ATCC 19089 / CIP 103742 / CB 15) (Caulobacter crescentus): rsmA (Q9A7N5)
- Cereibacter sphaeroides (strain ATCC 17023 / DSM 158 / JCM 6121 / CCUG 31486 / LMG 2827 / NBRC 12203 / NCIMB 8253 / ATH 2.4.1.) (Rhodobacter sphaeroides): rsmA (Q3J2B9)
- Cereibacter sphaeroides (strain ATCC 17025 / ATH 2.4.3) (Rhodobacter sphaeroides): rsmA (A4WRK3)
- Cereibacter sphaeroides (strain ATCC 17029 / ATH 2.4.9) (Rhodobacter sphaeroides): rsmA (A3PJZ3)
- Cereibacter sphaeroides (strain KD131 / KCTC 12085) (Rhodobacter sphaeroides): rsmA (B9KST5)
- Chelativorans sp. (strain BNC1): rsmA (Q11HG9)
- Chlamydia abortus (strain DSM 27085 / S26/3) (Chlamydophila abortus): rsmA (Q5L6H5)
- Chlamydia caviae (strain ATCC VR-813 / DSM 19441 / 03DC25 / GPIC) (Chlamydophila caviae): rsmA (Q823V2)
- Chlamydia felis (strain Fe/C-56) (Chlamydophila felis): rsmA (Q253R6)
- Chlamydia muridarum (strain MoPn / Nigg): rsmA (Q9PK40)
- Chlamydia pneumoniae (Chlamydophila pneumoniae): rsmA (Q9Z6K0)
- Chlamydia trachomatis serovar A (strain ATCC VR-571B / DSM 19440 / HAR-13): rsmA (Q3KM04)
- Chlamydia trachomatis serovar D (strain ATCC VR-885 / DSM 19411 / UW-3/Cx): rsmA (O84358)
- Chlamydia trachomatis serovar L2 (strain ATCC VR-902B / DSM 19102 / 434/Bu): rsmA (B0B7S3)
- Chlamydia trachomatis serovar L2b (strain UCH-1/proctitis): rsmA (B0BBY8)
- Chlorobaculum parvum (strain DSM 263 / NCIMB 8327) (Chlorobium vibrioforme subsp. thiosulfatophilum): rsmA (B3QMU5)
- Chlorobaculum tepidum (strain ATCC 49652 / DSM 12025 / NBRC 103806 / TLS) (Chlorobium tepidum): rsmA (Q8KE87)
- Chlorobium chlorochromatii (strain CaD3): rsmA (Q3ARC0)
- Chlorobium limicola (strain DSM 245 / NBRC 103803 / 6330): rsmA (B3EIC2)
- Chlorobium luteolum (strain DSM 273 / BCRC 81028 / 2530) (Pelodictyon luteolum): rsmA (Q3B3D4)
- Chlorobium phaeobacteroides (strain BS1): rsmA (B3EQT0)
- Chlorobium phaeobacteroides (strain DSM 266 / SMG 266 / 2430): rsmA (A1BFM9)
- Chromobacterium violaceum (strain ATCC 12472 / DSM 30191 / JCM 1249 / CCUG 213 / NBRC 12614 / NCIMB 9131 / NCTC 9757 / MK): rsmA (Q7P1U1)
- Chromohalobacter israelensis (strain ATCC BAA-138 / DSM 3043 / CIP 106854 / NCIMB 13768 / 1H11) (Chromohalobacter salexigens): rsmA (Q1QZ31)
- Citrobacter koseri (strain ATCC BAA-895 / CDC 4225-83 / SGSC4696): rsmA (A8ALP9)
- Clostridioides difficile (strain 630) (Peptoclostridium difficile): rsmA (Q181C1)
- Clostridium acetobutylicum (strain ATCC 824 / DSM 792 / JCM 1419 / IAM 19013 / LMG 5710 / NBRC 13948 / NRRL B-527 / VKM B-1787 / 2291 / W): rsmA (Q97EX0)
- Clostridium botulinum (strain 657 / Type Ba4): rsmA (C3KXY4)
- Clostridium botulinum (strain ATCC 19397 / Type A): rsmA (A7FQA9)
- Clostridium botulinum (strain Kyoto / Type A2): rsmA (C1FQ40)
- Clostridium botulinum (strain Langeland / NCTC 10281 / Type F): rsmA (A7G9I5)
- Clostridium botulinum (strain Loch Maree / Type A3): rsmA (B1KRY8)
- Clostridium botulinum (strain Okra / Type B1): rsmA (B1ID54)
- Clostridium perfringens (strain 13 / Type A): rsmA (Q8XHG8)
- Clostridium perfringens (strain ATCC 13124 / DSM 756 / JCM 1290 / NCIMB 6125 / NCTC 8237 / Type A): rsmA (Q0TMD6)
- Clostridium perfringens (strain SM101 / Type A): rsmA (Q0SQ34)
- Colwellia psychrerythraea (strain 34H / ATCC BAA-681) (Vibrio psychroerythus): rsmA (Q47VJ8)
- Corynebacterium diphtheriae (strain ATCC 700971 / NCTC 13129 / Biotype gravis): rsmA (Q6NIA2)
- Corynebacterium efficiens (strain DSM 44549 / YS-314 / AJ 12310 / JCM 11189 / NBRC 100395): rsmA (Q8FQZ5)
- Corynebacterium glutamicum (strain ATCC 13032 / DSM 20300 / JCM 1318 / BCRC 11384 / CCUG 27702 / LMG 3730 / NBRC 12168 / NCIMB 10025 / NRRL B-2784 / 534): rsmA (Q8NRY1)
- Corynebacterium glutamicum (strain R): rsmA (A4QCP0)
- Corynebacterium jeikeium (strain K411): rsmA (Q4JU23)
- Coxiella burnetii (strain CbuG_Q212) (Coxiella burnetii (strain Q212)): rsmA (B6J3A6)
- Coxiella burnetii (strain CbuK_Q154) (Coxiella burnetii (strain Q154)): rsmA (B6J641)
- Coxiella burnetii (strain Dugway 5J108-111): rsmA (A9KGZ8)
- Coxiella burnetii (strain RSA 331 / Henzerling II): rsmA (A9N9I7)
- Coxiella burnetii (strain RSA 493 / Nine Mile phase I): rsmA (Q83AC2)
- Crocosphaera subtropica (strain ATCC 51142 / BH68) (Cyanothece sp. (strain ATCC 51142)): rsmA (B1WRJ7)
- Cronobacter sakazakii (strain ATCC BAA-894) (Enterobacter sakazakii): rsmA (A7MIA7)
- Cupriavidus metallidurans (strain ATCC 43123 / DSM 2839 / NBRC 102507 / CH34) (Ralstonia metallidurans): rsmA (Q1LRA1)
- Cupriavidus necator (strain ATCC 17699 / DSM 428 / KCTC 22496 / NCIMB 10442 / H16 / Stanier 337) (Ralstonia eutropha): rsmA (Q0KEA7)
- Cupriavidus pinatubonensis (strain JMP 134 / LMG 1197) (Cupriavidus necator (strain JMP 134)): rsmA (Q475Q1)
- Cupriavidus taiwanensis (strain DSM 17343 / BCRC 17206 / CCUG 44338 / CIP 107171 / LMG 19424 / R1) (Ralstonia taiwanensis (strain LMG 19424)): rsmA (B2AH89)
- Cutibacterium acnes (strain DSM 16379 / KPA171202) (Propionibacterium acnes): rsmA (Q6AAD7)
- Cytophaga hutchinsonii (strain ATCC 33406 / DSM 1761 / CIP 103989 / NBRC 15051 / NCIMB 9469 / D465): rsmA (Q11UL8)
- Dechloromonas aromatica (strain RCB): rsmA (Q479U6)
- Dehalococcoides mccartyi (strain ATCC BAA-2100 / JCM 16839 / KCTC 5957 / BAV1): rsmA (A5FS52)
- Dehalococcoides mccartyi (strain ATCC BAA-2266 / KCTC 15142 / 195) (Dehalococcoides ethenogenes (strain 195)): rsmA (Q3Z9F0)
- Dehalococcoides mccartyi (strain CBDB1): rsmA (Q3ZZE6)
- Deinococcus geothermalis (strain DSM 11300 / CIP 105573 / AG-3a): rsmA (Q1IZ94)
- Deinococcus radiodurans (strain ATCC 13939 / DSM 20539 / JCM 16871 / CCUG 27074 / LMG 4051 / NBRC 15346 / NCIMB 9279 / VKM B-1422 / R1): rsmA (Q9RU68)
- Desulfitobacterium hafniense (strain DSM 10664 / DCB-2): rsmA (B8FY38)
- Desulfitobacterium hafniense (strain Y51): rsmA (Q251W8)
- Desulforapulum autotrophicum (strain ATCC 43914 / DSM 3382 / VKM B-1955 / HRM2) (Desulfobacterium autotrophicum): rsmA (C0QFJ2)
- Desulfosudis oleivorans (strain DSM 6200 / JCM 39069 / Hxd3) (Desulfococcus oleovorans): rsmA (A9A0E0)
- Desulfotalea psychrophila (strain LSv54 / DSM 12343): rsmA (Q6AL71)
- Dichelobacter nodosus (strain VCS1703A): rsmA (A5EY68)
- Dinoroseobacter shibae (strain DSM 16493 / NCIMB 14021 / DFL 12): rsmA (A8LI73)
- Ehrlichia canis (strain Jake): rsmA (Q3YS70)
- Ehrlichia chaffeensis (strain ATCC CRL-10679 / Arkansas): rsmA (Q2GGH6)
- Ehrlichia ruminantium (strain Gardel): rsmA (Q5FH30)
- Ehrlichia ruminantium (strain Welgevonden): rsmA (Q5HBC6)
- Ehrlichia sennetsu (strain ATCC VR-367 / Miyayama) (Neorickettsia sennetsu): rsmA (Q2GE45)
- Enterobacter sp. (strain 638): rsmA (A4W6F7)
- Enterococcus faecalis (strain ATCC 700802 / V583): rsmA (Q837A7)
- Erwinia tasmaniensis (strain DSM 17950 / CFBP 7177 / CIP 109463 / NCPPB 4357 / Et1/99): rsmA (B2VGP6)
- Erythrobacter litoralis (strain HTCC2594): rsmA (Q2N8W9)
- Escherichia coli (strain 55989 / EAEC): rsmA (B7L4H4)
- Escherichia coli (strain ATCC 8739 / DSM 1576 / NBRC 3972 / NCIMB 8545 / WDCM 00012 / Crooks): rsmA (B1IRC5)
- Escherichia coli (strain K12 / DH10B): rsmA (B1XC52)
- Escherichia coli (strain K12 / MC4100 / BW2952): rsmA (C4ZPX7)
- Escherichia coli (strain K12): rsmA (P06992)
- Escherichia coli (strain SE11): rsmA (B6HZ32)
- Escherichia coli (strain SMS-3-5 / SECEC): rsmA (B1LFY7)
- Escherichia coli (strain UTI89 / UPEC): rsmA (Q1RGE6)
- Escherichia coli O127:H6 (strain E2348/69 / EPEC): rsmA (B7UI99)
- Escherichia coli O139:H28 (strain E24377A / ETEC): rsmA (A7ZHE4)
- Escherichia coli O157:H7: rsmA (Q8XA14)
- Escherichia coli O157:H7 (strain EC4115 / EHEC): rsmA (B5YZ89)
- Escherichia coli O17:K52:H18 (strain UMN026 / ExPEC): rsmA (B7N7S6)
- Escherichia coli O1:K1 / APEC: rsmA (A1A7A0)
- Escherichia coli O45:K1 (strain S88 / ExPEC): rsmA (B7MAH6)
- Escherichia coli O6:H1 (strain CFT073 / ATCC 700928 / UPEC): rsmA (Q8FL96)
- Escherichia coli O6:K15:H31 (strain 536 / UPEC): rsmA (Q0TLT6)
- Escherichia coli O7:K1 (strain IAI39 / ExPEC): rsmA (B7NHF7)
- Escherichia coli O8 (strain IAI1): rsmA (B7M0E8)
- Escherichia coli O81 (strain ED1a): rsmA (B7MNR0)
- Escherichia coli O9:H4 (strain HS): rsmA (A7ZW03)
- Escherichia fergusonii (strain ATCC 35469 / DSM 13698 / CCUG 18766 / IAM 14443 / JCM 21226 / LMG 7866 / NBRC 102419 / NCTC 12128 / CDC 0568-73): rsmA (B7LVU5)
- Flavobacterium johnsoniae (strain ATCC 17061 / DSM 2064 / JCM 8514 / BCRC 14874 / CCUG 350202 / NBRC 14942 / NCIMB 11054 / UW101) (Cytophaga johnsonae): rsmA (A5FLP4)
- Flavobacterium psychrophilum (strain ATCC 49511 / DSM 21280 / CIP 103535 / JIP02/86): rsmA (A6GVR5)
- Francisella philomiragia subsp. philomiragia (strain ATCC 25017 / CCUG 19701 / FSC 153 / O#319-036): rsmA (B0TZ54)
- Francisella tularensis subsp. holarctica (strain FTNF002-00 / FTA): rsmA (A7NDV3)
- Francisella tularensis subsp. holarctica (strain LVS): rsmA (Q2A218)
- Francisella tularensis subsp. holarctica (strain OSU18): rsmA (Q0BKP7)
- Francisella tularensis subsp. mediasiatica (strain FSC147): rsmA (B2SDQ1)
- Francisella tularensis subsp. novicida (strain ATCC 15482 / CCUG 33449 / U112): rsmA (A0Q5E0)
- Francisella tularensis subsp. tularensis (strain FSC 198): rsmA (Q14IY7)
- Francisella tularensis subsp. tularensis (strain SCHU S4 / Schu 4): rsmA (Q5NHI5)
- Francisella tularensis subsp. tularensis (strain WY96-3418): rsmA (A4IZF1)
- Fusobacterium nucleatum subsp. nucleatum (strain ATCC 25586 / DSM 15643 / BCRC 10681 / CIP 101130 / JCM 8532 / KCTC 2640 / LMG 13131 / VPI 4355): rsmA (Q8R6B1)
- Geobacillus kaustophilus (strain HTA426): rsmA (Q5L3V8)
- Geobacillus sp. (strain WCH70): rsmA (C5D363)
- Geobacillus thermodenitrificans (strain NG80-2): rsmA (A4IJB8)
- Geobacter metallireducens (strain ATCC 53774 / DSM 7210 / GS-15): rsmA (Q39W34)
- Geobacter sulfurreducens (strain ATCC 51573 / DSM 12127 / PCA): rsmA (Q74C12)
- Gillisella ampelina (strain ATCC BAA-846 / DSM 112012 / S4) (Agrobacterium vitis): rsmA (B9JUV4)
- Gloeobacter violaceus (strain ATCC 29082 / PCC 7421): rsmA (Q7NJ41)
- Gluconobacter oxydans (strain 621H) (Gluconobacter suboxydans): rsmA (Q5FU61)
- Haemophilus ducreyi (strain 35000HP / ATCC 700724): rsmA (Q7VM33)
- Haemophilus influenzae (strain 86-028NP): rsmA (Q4QMZ9)
- Haemophilus influenzae (strain ATCC 51907 / DSM 11121 / KW20 / Rd): rsmA (P44749)
- Haemophilus influenzae (strain PittEE): rsmA (A5U9U3)
- Haemophilus influenzae (strain PittGG): rsmA (A5UH57)
- Hahella chejuensis (strain KCTC 2396): rsmA (Q2S9C3)
- Halalkalibacterium halodurans (strain ATCC BAA-125 / DSM 18197 / FERM 7344 / JCM 9153 / C-125) (Bacillus halodurans): rsmA (Q9KGK4)
- Halorhodospira halophila (strain DSM 244 / SL1) (Ectothiorhodospira halophila (strain DSM 244 / SL1)): rsmA (A1WVT7)
- Halothermothrix orenii (strain H 168 / OCM 544 / DSM 9562): rsmA (B8D0I2)
- Hamiltonella defensa subsp. Acyrthosiphon pisum (strain 5AT): rsmA (C4K4K9)
- Helicobacter acinonychis (strain Sheeba): rsmA (Q17ZF9)
- Helicobacter hepaticus (strain ATCC 51449 / 3B1): rsmA (Q7VGZ3)
- Helicobacter pylori (strain ATCC 700392 / 26695) (Campylobacter pylori): rsmA (O25972)
- Helicobacter pylori (strain DSM 105292 / G27): rsmA (B5Z950)
- Helicobacter pylori (strain HPAG1): rsmA (Q1CRJ9)
- Helicobacter pylori (strain J99 / ATCC 700824) (Campylobacter pylori J99): rsmA (Q9ZJI7)
- Helicobacter pylori (strain P12): rsmA (B6JNS3)
- Helicobacter pylori (strain Shi470): rsmA (B2UVG9)
- Herminiimonas arsenicoxydans: rsmA (A4G256)
- Histophilus somni (strain 129Pt) (Haemophilus somnus): rsmA (Q0I5C3)
- Histophilus somni (strain 2336) (Haemophilus somnus): rsmA (B0URM7)
- Hydrogenobaculum sp. (strain Y04AAS1): rsmA (B4U9C8)
- Hydrogenovibrio crunogenus (strain DSM 25203 / XCL-2) (Thiomicrospira crunogena): rsmA (Q31F24)
- Idiomarina loihiensis (strain ATCC BAA-735 / DSM 15497 / L2-TR): rsmA (Q5QVN7)
- Jannaschia sp. (strain CCS1): rsmA (Q28RD6)
- Janthinobacterium sp. (strain Marseille) (Minibacterium massiliensis): rsmA (A6SV13)
- Kineococcus radiotolerans (strain ATCC BAA-149 / DSM 14245 / SRS30216): rsmA (A6W6U4)
- Klebsiella pneumoniae subsp. pneumoniae (strain ATCC 700721 / MGH 78578): rsmA (A6T4I7)
- Klebsiella variicola (strain 342) (Klebsiella pneumoniae): rsmA (B5Y1Z4)
- Koribacter versatilis (strain Ellin345): rsmA (Q1ILA1)
- Lachnoclostridium phytofermentans (strain ATCC 700394 / DSM 18823 / ISDg) (Clostridium phytofermentans): rsmA (A9KL97)
- Lactiplantibacillus plantarum (strain ATCC BAA-793 / NCIMB 8826 / WCFS1) (Lactobacillus plantarum): rsmA (Q88Z93)
- Lactobacillus acidophilus (strain ATCC 700396 / NCK56 / N2 / NCFM): rsmA (Q5FMG3)
- Lactobacillus delbrueckii subsp. bulgaricus (strain ATCC 11842 / DSM 20081 / BCRC 10696 / JCM 1002 / NBRC 13953 / NCIMB 11778 / NCTC 12712 / WDCM 00102 / Lb 14): rsmA (Q1GBR1)
- Lactobacillus delbrueckii subsp. bulgaricus (strain ATCC BAA-365 / Lb-18): rsmA (Q04C60)
- Lactobacillus helveticus (strain DPC 4571): rsmA (A8YX55)
- Lactobacillus johnsonii (strain CNCM I-12250 / La1 / NCC 533): rsmA (Q74LI0)
- Lactococcus lactis subsp. lactis (strain IL1403) (Streptococcus lactis): rsmA (Q9CHN8)
- Laribacter hongkongensis (strain HLHK9): rsmA (C1D9C2)
- Latilactobacillus sakei subsp. sakei (strain 23K) (Lactobacillus sakei subsp. sakei): rsmA (Q38V22)
- Lawsonia intracellularis (strain PHE/MN1-00): rsmA (Q1MR01)
- Legionella pneumophila (strain Corby): rsmA (A5IIC0)
- Legionella pneumophila (strain Lens): rsmA (Q5WSM3)
- Legionella pneumophila (strain Paris): rsmA (Q5X0V1)
- Legionella pneumophila subsp. pneumophila (strain Philadelphia 1 / ATCC 33152 / DSM 7513): rsmA (Q5ZRF4)
- Leifsonia xyli subsp. xyli (strain CTCB07): rsmA (Q6ADP1)
- Leptothrix cholodnii (strain ATCC 51168 / LMG 8142 / SP-6) (Leptothrix discophora (strain SP-6)): rsmA (B1Y7L9)
- Leuconostoc citreum (strain KM20): rsmA (B1N079)
- Leuconostoc mesenteroides subsp. mesenteroides (strain ATCC 8293 / DSM 20343 / BCRC 11652 / CCM 1803 / JCM 6124 / NCDO 523 / NBRC 100496 / NCIMB 8023 / NCTC 12954 / NRRL B-1118 / 37Y): rsmA (Q03VR7)
- Levilactobacillus brevis (strain ATCC 367 / BCRC 12310 / CIP 105137 / JCM 1170 / LMG 11437 / NCIMB 947 / NCTC 947) (Lactobacillus brevis): rsmA (Q03T56)
- Ligilactobacillus salivarius (strain UCC118) (Lactobacillus salivarius): rsmA (Q1WV73)
- Limosilactobacillus reuteri (strain DSM 20016) (Lactobacillus reuteri): rsmA (A5VI09)
- Limosilactobacillus reuteri subsp. reuteri (strain JCM 1112) (Lactobacillus reuteri): rsmA (B2G5I8)
- Listeria innocua serovar 6a (strain ATCC BAA-680 / CLIP 11262): rsmA (Q92F79)
- Listeria monocytogenes serotype 4a (strain HCC23): rsmA (B8DGN7)
- Listeria monocytogenes serotype 4b (strain CLIP80459): rsmA (C1KYC1)
- Listeria monocytogenes serotype 4b (strain F2365): rsmA (Q724M5)
- Listeria monocytogenes serovar 1/2a (strain ATCC BAA-679 / EGD-e): rsmA (Q8YAE2)
- Listeria welshimeri serovar 6b (strain ATCC 35897 / DSM 20650 / CCUG 15529 / CIP 8149 / NCTC 11857 / SLCC 5334 / V8): rsmA (A0AEZ3)
